ZDB-PUB-200209-5
GO-CAM causal activity model. Organism: Danio rerio.
Gene products: mmp9

Activities in causal order:
1. activity of mmp9 [mutant phenotype: PMID 32034934]
   is causally upstream of or within step 2 (negative regulation of glial cell proliferation) [mutant phenotype: PMID 32034934]
2. negative regulation of glial cell proliferation
   input: retinal progenitor cell [PMID 32034934]
3. molecular function not specified
   is causally upstream of or within negative regulation of tumor necrosis factor-mediated signaling pathway [mutant phenotype: PMID 32034934]